UBE2Z (ubiquitin-conjugating enzyme E2Z)
Signalling relations curated in SPIKE. Organism: Homo sapiens.

- Interacts with: PLEKHF2 (Y2H) [PMID 16189514, 17145710]; RNF41 (Y2H) [PMID 19690564]; DZIP3 (Y2H) [PMID 19549727]; TRAIP (Y2H) [PMID 19549727]; RAPSN (Y2H) [PMID 19549727]; RNF139 (Y2H) [PMID 19690564]; RNF144B (Y2H) [PMID 19690564]; LPL (Y2H) [PMID 16169070]; SYVN1 (Y2H) [PMID 19690564]; LNX1 (Y2H) [PMID 19549727]; LNX2 (Y2H) [PMID 19549727]; HLTF (Y2H) [PMID 19690564]; TRAF2 (Y2H) [PMID 19690564]; GUK1 (Y2H) [PMID 19549727]; TRIM27 (Y2H) [PMID 19549727]; RANBP9 (Y2H) [PMID 19549727]; CSPG4 (Y2H) [PMID 19549727]; INTS8 (Y2H) [PMID 19549727]; RNF103 (Y2H) [PMID 19690564]; TRIM46 (Y2H) [PMID 19549727]